proatranorin I + reduced [NADPH--hemoprotein reductase] + O2 = proatranorin IV + oxidized [NADPH--hemoprotein reductase] + H2O + H(+)
Rhea reaction RHEA:72927

Participants:
- proatranorin I: CHEBI:192548; formula C19H20O7, charge 0; SMILES COC(=O)c1c(C)cc(OC(=O)c2c(C)cc(O)c(C)c2O)c(C)c1O
- reduced [NADPH--hemoprotein reductase]: GENERIC:11964; reactive part FMNH2 (CHEBI:57618)
- O2 [dioxygen]: CHEBI:15379; formula O2, charge 0; SMILES O=O
- proatranorin IV: CHEBI:192556; formula C19H20O8, charge 0; SMILES COC(=O)c1c(C)cc(OC(=O)c2c(C)cc(O)c(CO)c2O)c(C)c1O
- oxidized [NADPH--hemoprotein reductase]: GENERIC:11965; reactive part FMN (CHEBI:58210)
- H2O [water]: CHEBI:15377; formula H2O, charge 0; SMILES O
- H(+) [hydron]: CHEBI:15378; formula H, charge 1; SMILES [H+]
Reaction SMILES (left to right): COC(=O)C1=C(O)C(C)=C(OC(=O)C2=C(O)C(C)=C(O)C=C2C)C=C1C.CC1=C(C)C=C2C(=C1)NC1=C(NC(=O)NC1=O)N2C[C@H](O)[C@H](O)[C@H](O)COP(=O)([O-])[O-].O=O>>COC(=O)C1=C(O)C(C)=C(OC(=O)C2=C(O)C(CO)=C(O)C=C2C)C=C1C.CC1=C(C)C=C2C(=C1)/N=C1/C(=O)[N-]C(=O)N=C1N2C[C@H](O)[C@H](O)[C@H](O)COP(=O)([O-])[O-].[H]O[H].[H+]
Status: approved, chemically balanced.
Cross-references: MetaCyc RXN-22757

Enzymes curated in Swiss-Prot (1 proteins, 1 organisms):
- Stereocaulon alpinum (Alpine snow lichen) (Stereocaulon paschale var. alpinum): atr2, Cytochrome P450 monooxygenase atr2 (A0A8F4SN83; physiological direction left-to-right; experimental; PMID:34154413)

Literature: PMID:34154413
